3',5'-cyclic di-GMP biosynthesis in Salmonella paratyphi A (strain ATCC 9150 / SARB42)

Class: Purine metabolism

Member: Probable diguanylate cyclase DgcQ, gene dgcQ (SPA0883), UniProt Q5PLI4, EC 2.7.7.65
  2 GTP = 3',3'-c-di-GMP + 2 diphosphate [RHEA:24898]
  Cofactors: Mg(2+)
  Location: Cell inner membrane; Multi-pass membrane protein
  Evidence for the pathway: by similarity
